DLGAP1-AS1: innate immunity interactions
Curated in InnateDB. Organism: Homo sapiens.

DLGAP1-AS1 interacts with POLR2F (transcriptional regulation; DLGAP1-AS1 dna). chromatin immunoprecipitation assay, lymphocyte, Burkitt lymphoma cell line, PMID 23994473